Pathway figure: Metabolic marker gene mining provides insight in global mcrA diversity and, coupled with targeted genome reconstruction, sheds further light on metabolic potential of the Methanomassiliicoccales
Paper: Metabolic marker gene mining provides insight in global mcrA diversity and, coupled with targeted genome reconstruction, sheds further light on metabolic potential of the Methanomassiliicoccales. Daan R. Speth, et al. PeerJ. 2018;6:e5614. PMC6147122, F4

Caption: Proposed energy metabolism in the MALP genome. (A) Hydrogen dependent reduction of methanol to methane. (B) Acetate disproportionation to methane and carbon dioxide. (C) Methanol disproportionation to methane and formate. Substrates of energy metabolism are indicated in red, products in blue. Enzymes are indicated by numbered circles: (1) Methanol:coM methyltransferase; (2) methyl-coenzyme M reductase; (3) [NiFe]-hydrogenase/heterodisulfide reductase; (4) Fpo-like complex/heterodisulfide reductase; (5) ATP synthase; (6) Acetyl-CoA synthetase; (7) Acetyl-CoA synthase; (8) N5-tetrahydrofolate:Coenzyme M methyltransferase; (9) CO-dehydrogenase; (10) carbonic anhydrase; (11) energy conserving pyrophosphatase; (12) N5-methyltetrahydrofolate oxidation pathway. CoM, Coenzyme M; CoB, Coenzyme B; Fd, ferredoxin; THF, tetrahydrofolate; THMPT, tetrahydromethanopterin.
